thiazostatin A, watasemycin A, watasemycin B, isopyochelin biosynthetic gene cluster from Streptomyces venezuelae ATCC 10712 (MIBiG BGC0001801)

Organism: Streptomyces venezuelae ATCC 10712 (NCBI taxon 953739)
Biosynthetic class: NRPS, Type I
Locus: FR845719.1, positions 555257-584067
Annotation: completeness unknown, quality questionable.

Compounds
- thiazostatin A: C15H18N2O3S2, 337.0759 Da; SMILES C[C@@]1(CS[C@H](N1C)[C@@H]2CSC(=N2)C3=CC=CC=C3O)C(=O)O; bioactivity: Antioxidant (tested, not observed); structure evidence: NMR [doi:10.7164/antibiotics.42.1526]; Other (Stereochemistry by chemical correlation) [doi:10.1039/C6SC03533G]; database ids pubchem:139588938
- watasemycin A: C16H20N2O3S2, 352.0915 Da; SMILES [H][C@]1(SC[C@@](C)(N1C)C(O)=O)[C@]1([H])N=C(S[C@H]1C)C1=CC=CC=C1O; bioactivity: Antibiotic (antibacterial); structure evidence: NMR [doi:10.7164/antibiotics.55.249]; Other (Stereochemistry by chemical correlation) [doi:10.1039/C6SC03533G]; database ids npatlas:NPA08164, pubchem:136030744, npatlas:NPA008164
- watasemycin B: C16H20N2O3S2, 352.0915 Da; SMILES [H][C@]1([C@]2(N=C(C3=CC=CC=C3O)S[C@H]2C)[H])SC[C@@](N1C)(C(O)=O)C; bioactivity: Antibiotic (antibacterial); structure evidence: NMR [doi:10.7164/antibiotics.55.249]; Other (Stereochemistry by chemical correlation) [doi:10.1039/C6SC03533G]; database ids npatlas:NPA013161, pubchem:135430553
- isopyochelin: C14H16N2O3S2, 324.0206 Da; SMILES C[C@]1(C(O)=O)CSC([C@@H]2CSC(C3=CC=CC=C3O)=N2)N1; structure evidence: NMR [doi:10.1039/C6SC03533G]; database ids pubchem:146684683, npatlas:NPA028625

Genes, in cluster order
- SVEN_0503 (CCA53790.1; 416 aa, - strand): non-ribosomal peptide synthetase. predicted role: biosynthetic, additional; domain order AMP-binding
- SVEN_0504 (CCA53791.1; 424 aa, - strand): Na+ or H+ antiporter. predicted role: transport
- SVEN_0505 (CCA53792.1; 648 aa, - strand): hypothetical protein. predicted role: regulatory
- SVEN_0506 (CCA53793.1; 454 aa, - strand): Anthranilate synthase, aminase component. predicted role: biosynthetic; domains SalSyn; EC 4.1.3.27
- SVEN_0507 (CCA53794.1; 229 aa, + strand): putative transcriptional regulator. predicted role: regulatory
- SVEN_0508 (CCA53795.1; 403 aa, + strand): putative reductoisomerase
- SVEN_0509 (CCA53796.1; 228 aa, + strand): putative transcriptional regulator. predicted role: regulatory
- SVEN_0510 (CCA53797.1; 533 aa, - strand): Long-chain-fatty-acid--CoA ligase. predicted role: biosynthetic, additional; domain order AMP-binding; EC 6.2.1.3
- SVEN_0511 (CCA53798.1; 266 aa, - strand): thioesterase. predicted role: biosynthetic, additional; domain order Thioesterase
- SVEN_0512 (CCA53799.1; 1514 aa, - strand): iron aquisition yersiniabactin synthesis enzyme. predicted role: biosynthetic; domain order PP-binding - Heterocyclization - AMP-binding - PCP
- SVEN_0513 (CCA53800.1; 569 aa, - strand): putative ABC transporter. predicted role: transport
- SVEN_0514 (CCA53801.1; 613 aa, - strand): Transport ATP-binding protein CydC. predicted role: transport
- SVEN_0515 (CCA53802.1; 525 aa, + strand): radical SAM domain protein. predicted role: biosynthetic, additional; domains PF04055
- SVEN_0516 (CCA53803.1; 408 aa, - strand): putative reductoisomerase in siderophore biosynthesis
- SVEN_0517 (CCA53804.1; 1826 aa, - strand): pyochelin synthetase F. predicted role: biosynthetic; domain order Heterocyclization - AMP-binding - cMT - PCP - Thioesterase

Assembly line
Modules named Unk have no recorded position, so they may be out of order or listed twice.
Module Unk01 on SVEN_0510 (NRPS type1): adenylation selecting salicylic acid [Structure-based inference; Homology]. inactive
Module Unk02 on SVEN_0512 (NRPS type1): adenylation selecting cysteine [Structure-based inference; Homology]. inactive
Module Unk03 on SVEN_0517 (NRPS type1): adenylation selecting cysteine [Structure-based inference; Homology]. inactive

References: doi:10.7164/antibiotics.42.1526, doi:10.1039/C6SC03533G, doi:10.7164/antibiotics.55.249